Target: NUAK family kinase 1
Class: enzyme
Family: NuaK subfamily
Genes: human NUAK1; mouse Nuak1; rat Nuak1

Ligands:
1. HTH-01-015 (inhibitor, inhibition, selective; pIC50 7.0; human; PMID 24171924)
2. HTH-02-006 (inhibitor, inhibition; pIC50 8.1; human; PMID 30446657)
3. WZ4002 (inhibitor, inhibition; pKd 7.0; human; PMID 20033049)
4. WZ4003 (inhibitor, inhibition; pIC50 7.7; human; PMID 24171924)
5. cerdulatinib (inhibitor, inhibition, non-selective; pIC50 8.4; human; PMID 25253883)
6. compound 25b [PMID: 22564207] (inhibitor, inhibition; pIC50 7.6; human; PMID 22564207)
7. narazaciclib (inhibitor, inhibition; pIC50 8.3; human; PMID 24417566)